Organism: Saccharomyces cerevisiae S288C
EC: 1.3.1.10; 1.3.1.38

Function:
Required for respiration and the maintenance of the mitochondrial compartment. Oxidoreductase with a preference for short and medium chain substrates, including trans-2-hexenoyl-CoA (C6), trans-2-decenoyl-CoA (C10), and trans-2-hexadecenoyl-CoA (C16). May play a role in mitochondrial fatty acid synthesis.

Reactions catalysed:
(2E)-Octadecenoyl-CoA + Hydrogen Ion + NADPH => Stearoyl-CoA + NADP
(2E)-eicosenoyl-CoA + Hydrogen Ion + NADPH => Eicosanoyl-CoA + NADP
trans-docos-2-enoyl-CoA + Hydrogen Ion + NADPH => Docosanoyl-CoA + NADP
(2E)-lignocerenoyl-CoA + Hydrogen Ion + NADPH => NADP + Tetracosanoyl-CoA
(2E)-cerotenoyl-CoA + Hydrogen Ion + NADPH => Hexacosanoyl-CoA  + NADP
(2E)-lignocerenoyl-CoA + Hydrogen Ion + NADPH => Tetracosanoyl-CoA   + NADP

Enzyme or complex: 2-enoyl thioester reductase (ETR1, UniProt P38071)